Pathway figure: Scheme of the mevalonate pathway and isoprenoid synthesis
Paper: Isoprenoids responsible for protein prenylation modulate the biological effects of statins on pancreatic cancer cells. Helena Gbelcová, et al. Lipids Health Dis. 2017;16:250. PMC5738693, Fig. 4

Caption: Scheme of the mevalonate pathway and isoprenoid synthesis. The mevalonate pathway (also known as the isoprenoid pathway) is an essential metabolic pathway in a human body producing a five-carbon building block called isopentenyl pyrophosphate (IPP). IPP is used to make fully functional biomolecules belonging into a large group of isoprenoids. Two intermediates in this pathway, FPP and GGPP, play also an immense role in post-translational modification of signaling proteins involved in a wide array of cellular functions including proliferation, and also carcinogenesis. The whole mevalonate pathway begins with acetyl-CoA, the rate limiting enzymatic step is catalyzed by HMG-CoA reductase (a therapeutic target of statins), whose inhibition leads to depletion signaling isoprenoids. Continuous and dashed lines represent one and multistep reaction, respectively. HMG-CoA reductase can be blocked by statins (in red)
